Automatic matches of the figure's words to Homo sapiens gene names (unchecked): MICE, NFATC1, TRAF6, 100187907, CTSK

Caption: Summary of the proposed mechanism responsible for the recovered bone loss of OVX mice after WR exercise. In OVX mice, WR exercise activates CD8+ T cells to produce the inflammatory cytokine IFN-γ, which inhibits osteoclastogenesis and bone resorption through the NF-κB and MAPK signaling pathways. The suppression of IκB and p65 phosphorylation in the NF-κB pathway, as well as the suppression of ERK and p38 phosphorylation in the MAPK pathway, triggers a decreased level of NFATc1. As a result, the expression of osteoclast marker genes is downregulated.
Paper: Wheel-Running Exercise Protects Ovariectomized Mice from Bone Loss via IFN-γ-Mediated Suppression of the NF-κB and MAPK Pathways. Hao Shen, et al. Oxid Med Cell Longev. 2022;2022:2030818. PMC9117016, F9
Pathway figure: Wheel-Running Exercise Protects Ovariectomized Mice from Bone Loss via IFN-Gamma-Mediated Suppression of the NFKB and MAPK Pathways
